One subsystem of iAM_Pk459, a genome-scale metabolic model of Plasmodium knowlesi strain H: 2 reactions and 2 genes.
The model file names no subsystems; reactions are grouped by the subsystem or pathway that their identifiers have in BiGG, VMH, KEGG or MetaCyc, so a group may be only a fragment of its pathway.

1. Arginase, EC 3.5.3.1
   L-Arginine + H2O => Ornithine + Urea  (cytosol)
   Genes: PKNH_0704300

2. Spermine synthase, EC 2.5.1.22, 2.5.1.16
   S-Adenosylmethioninamine + Spermidine => 5-Methylthioadenosine + H+ + Spermine  (cytosol)
   Genes: PKNH_0927000

Subsystem: Urea cycle/amino group metabolism